Relations of Homo sapiens OSBPL11 in PhosphoSitePlus, through Pathway Commons

OSBPL11 has its phosphorylation controlled by CHEK1 [PMID 18669648, 19651622, 19690332, 20068231, 20071362, 20363803 and 34 more].